# Fresh-frozen human plasma
KEGG drug D08820
Also called: Fresh frozen plasma (FFP) (TN); Fresh frozen plasma -leukocytes reduced (FFP-LR)

Efficacy:
Replenisher (plasma)

Classification:
Therapeutic category of drugs in Japan > 6  Agents against pathologic organisms and parasites > 63  Biological preparations > 634  Human blood preparations > 6342  Blood components preparations

Comment:
Therapeutic category: 6342
Product: D08820<JP>

Cross-references:
PubChem: 96025503
